Possible Homo sapiens genes, matched automatically to the figure's text: LRP6, LRP5, APC

Caption: The tested Wnt-related genes and proteins and their functions in the canonical Wnt signaling pathway are shown here. On the left, the Wnt pathway is inhibited: β-catenin (β-cat) is degraded in the abcense of a Wnt protein. On the right, the Wnt pathway is activated: a translocation of β-catenin to the nucleus when a Wnt protein binds to the Frizzled receptor
Paper: Further evidence of the involvement of the Wnt signaling pathway in Dupuytren’s disease. Evert-Jan P. M. ten Dam, et al. J Cell Commun Signal. 2016 Mar;10(1):33-40. PMC4850140, F1
Pathway figure: Tested Wnt-related genes and proteins and their functions in the canonical Wnt signaling pathway are shown here
